JARID2 (jumonji and AT-rich interaction domain containing 2)
Homo sapiens, TRRUST v2

Content: regulatory links found by sentence-based text mining and checked by hand

Targets, direction not stated (3):
- MYH6 (myosin heavy chain 6): PMID 18805276
- NPPA (natriuretic peptide A): PMID 18805276
- MYL7 (myosin light chain 7): PMID 18805276
